# BMPR1B (bone morphogenetic protein receptor type 1B)

Organism: Homo sapiens
Source: CollecTRI2
Regulator class: candidate transcription cofactor
Content: signed links from curated resources and from text mining of abstracts (ExTRI2); counts in brackets are statements of an increase or a decrease

Activated targets (13):
- RUNX2 (RUNX family transcription factor 2): GOA
- SMAD6 (SMAD family member 6): ExTRI2; PMID 19726563
- PIEZO2 (piezo type mechanosensitive ion channel component 2): ExTRI2; PMID 37541195
- SP7 (Sp7 transcription factor): GOA
- TNFRSF11B (TNF receptor superfamily member 11b): ExTRI2; PMID 22827452
- ID1 (inhibitor of DNA binding 1): ExTRI2 (2 up, 0 down); PMID 15192043
- HAMP (hepcidin antimicrobial peptide): GOA
- GJA1 (gap junction protein alpha 1): ExTRI2; PMID 27986931
- SSR4 (signal sequence receptor subunit 4): ExTRI2; PMID 22827452
- FSHB (follicle stimulating hormone subunit beta): ExTRI2; PMID 27029473
- TLX2 (T cell leukemia homeobox 2): ExTRI2; PMID 11376113
- CYP19A1 (cytochrome P450 family 19 subfamily A member 1): ExTRI2; PMID 37455641
- ACAN (aggrecan): ExTRI2 (3 up, 0 down); PMID 33215411

Repressed targets (9):
- ACTA1 (actin alpha 1, skeletal muscle): ExTRI2; PMID 19180920
- BGLAP (bone gamma-carboxyglutamate protein): ExTRI2, GOA (1 up, 1 down); PMID 9299160
- HSD3B1 (hydroxy-delta-5-steroid dehydrogenase, 3 beta- and steroid delta-isomerase 1): ExTRI2 (1 up, 1 down); PMID 37455641
- KRT16 (keratin 16): ExTRI2; PMID 24126843
- KRT17 (keratin 17): ExTRI2; PMID 24126843
- MUC16 (mucin 16, cell surface associated): ExTRI2 (1 up, 1 down); PMID 24339876
- MYO5A (myosin VA): ExTRI2; PMID 24126843
- NOTCH1 (notch receptor 1): ExTRI2; PMID 20740684
- PTX3 (pentraxin 3): ExTRI2; PMID 25514099

Targets with no sign in the literature, given a positive sign by the database's default rules (7):
- BMP1 (bone morphogenetic protein 1): ExTRI2; PMID 15652513
- DCLK1 (doublecortin like kinase 1): ExTRI2; PMID 35404759
- GDF5 (growth differentiation factor 5): ExTRI2; PMID 16014698, 10631182
- HSD17B3 (hydroxysteroid 17-beta dehydrogenase 3): ExTRI2; PMID 37455641
- PTGS2 (prostaglandin-endoperoxide synthase 2): ExTRI2; PMID 24418675
- SERPINI1 (serpin family I member 1): ExTRI2; PMID 18796535
- SHH (sonic hedgehog signaling molecule): ExTRI2; PMID 10704389
